MOD5 (SGD:S000005800)
Organism: Saccharomyces cerevisiae S288C
Type: Gene Ontology causal activity model

Annotated activities:
- MOD5 acts in tRNA modification [direct assay: PMID 18852462]
- MOD5 has tRNA binding [direct assay: PMID 23898186]
- MOD5 has tRNA dimethylallyltransferase activity [direct assay: PMID 18852462]
- MOD5 has zinc ion binding [automatically integrated combinatorial: PMID 30358795]
Other statements:
- MOD5 (located in cytosol) [direct assay: PMID 9872948]
- MOD5 (located in mitochondrion) [direct assay: PMID 9872948]
- MOD5 (located in nucleolus) [direct assay: PMID 9872948]
- MOD5 (located in nucleus) [direct assay: PMID 9872948]